Altered, retinal layer structure leads to Altered, Visual function
Key event relationship 2374, AOP-Wiki
Upstream event: Altered, retinal layer structure
Downstream event: Altered, Visual function

Taxa (evidence): zebrafish (high)
Life stages: Embryo (high), Adult (moderate), Juvenile (moderate), Larvae (high)
Sex: Unspecific (moderate)

Part of:
- Thyroperoxidase inhibition leading to altered visual function via altered retinal layer structure (AOP 363)

Description:
The structure of the vertebrate retina is well conserved and consists of the following layers: The retinal pigment epithelium (RPE), the photoreceptor layer (PRL), the outer plexiform layer (OPL), the inner nuclear layer (INL), the inner plexiform layer (IPL) and the ganglion cell layer (GCL). Each of these layers has a specific function for the physiology of the visual system. The RPE serves to protect and maintain the photoreceptors and absorbs excess light. The photoreceptors in the PRL consist of a light-receiving outer segment (OS) and the inner segment (IS), which contains the cell bodies. They send their signals to the bipolar cells in the INL, which transmit the signal to the ganglion cells. These form the optic nerve and are responsible for transmitting signals to the optic nerves. In both plexiform layers, the retinal neurons form their synaptic connections (Bibliowicz et al. 2011).
To study the eye, the zebrafish (Danio rerio) is at the forefront of many studies as a model organism. In zebrafish, eye development begins around 12 hpf (Houbrechts et al., 2016b) and by 72 hpf the layers of the retina are well developed (Malicki et al., 2016). Functional vision is established by 4-5 dpf (Brockerhoff, 2006; Chhetri et al., 2014).

Biological plausibility:
It should be emphasised that all layers of the retina are interdependent. The RPE plays an essential role in the retinoid cycle for the photoreceptors (PRL), which perceive the light stimulus and transmit it via the bipolar cells to the ganglia (IPL), which form the optic nerve and transmit the signal to the optic nerve (Connaughton 2005). If these key sites of the phototransduction pathway are disrupted by, for example, endocrine disruptors, it stands to reason that there would be a significant impact on the optical sense and it is plausible that disorders of the eye structure can lead to visual disorders.

Empirical evidence:
- Baumann et al., 2016 used propylthiouracil (PTU) and tetrabromobisphenol A (TBBPA) to disrupt the thyroid hormone system in zebrafish larvae. This exposure induced different molecular response patterns leading to impaired eye development (reduction of RPE cell diameter, pigmentation and eye size). Behavioural analyses showed that these larvae were also disrupted in their visual capacities, such as decrease in optokinetic response and increase in light preference of PTU-treated larvae.
- Avallone et al. (2015) studied the effects of cadmium exposure on the vision of adult zebrafish. The morpho-cytological changes of the retina (Nerve fiber layer clearly thickened and vacuolated, presence of compact pycnotic nuclei, empty area, change in the thickness of pigmented retinal epithelium and at the level of cones inner segments, extended folds of treated retinas, presence of cell debris and/of blood cells in vitreal chamber) were investigated by light and electron microscopy, while the functionality of the cadmium-exposed retinas was assessed by re-illumination behavioural tests with white or coloured light. Cadmium toxicity was shown to cause significant cell degeneration and loss of organisation at both macroscopic and microscopic levels. These changes were directly related to functional responses, particularly by increasing light sensitivity of exposed fish. Avoidance of bright light had increased in exposed fish.
- Houbrechts et al. (2016) used a knockdown of deiodinase 1 and 2 genes in zebrafish embryos to induce transient hypothyroidism and observed a wider and less dense ganglion cell layer at 3 dpf together with a reduced response (increase of swimming activity) to light at 4 dpf. By 7 dpf both the change in the ganglion cell layer as well as the altered response to light had recovered and resembled those of the untreated larvae.
- Flamarique et al. (2013) used thyroid hormone treatment to transform the UV cones of young rainbow trout into blue cones and showed that this reduced the distances and angles at which prey were located (variables that are known indicators of foraging performance). Using optical measurements and photon-catch calculations, the study showed that control rainbow trouts perceived prey (Daphnia) with greater contrast compared to thyroid-hormone-treated fish, demonstrating that the presence of UV cones enhances foraging performance of young rainbow trout.
- Walter et al. (2019) found out that developmental exposure to either T4 or T3 in zebrafish embryos altered photomotor behavior. The response to a sudden transition from light to dark differed from that in untreated fish.
- Heijlen et al. (2014) showed that knockdown of Type 3 Iodothyronine Deiodinase, known to disrupt retinal layer structure (Houbrechts et al. (2016), caused embryos to spend significantly less time moving, and perturbed the escape response after a tactile stimulus. It is unclear to what extent this relationship is determined by alterations in muscle development or other factors contributing to these types of behaviour.
- Houbrechts et al. (2016b) showed that permanent deiodinase 2 deficiency in zebrafish resulted in a reduction of the number of R/G cones and rods that persisted through 7 dpf together with a reduced response to light (observed at 6 dpf).
- Chawla et al. (2018) investigated the role of Retinoic Acid (RA) in embryonic development of craniofacial structures in zebrafish. An increase in RA caused morphological changes of the eyes: a decrease of both cellular density of the corneal epithelium and cellularity of the inner segment. Inhibition of RA synthesis with 4-diethylamino- benzaldehyde (DEAB) resulted in structural changes of the retina, including the obliteration of photoreceptors and ganglion cell layer, and decreased cellularity of the outer and inner nuclear layers. Treated fish showed strong impairment of the optokinetic reflex.

Uncertainties and inconsistencies:
Often, high variances occur in the results of behavioural studies that may be due to a variety of factors including genetic differences, variation in feeding status, etc. It is also difficult to compare data from different laboratories in such experiments. Similarly, extrapolating data from fish to mammalian data is particularly difficult for behavioural studies.

Quantitative understanding:
Quantitative understanding of this linkage is currently limited.

Time scale:
Temporal evidence is supported by the studies of Houbrechts et al. (2016) and Van Camp et al. (2018) in genetic knockdown and knockout zebrafish respectively. Houbrechts et al. (2016) used a DIO 1 and 2 knockdown, which causes transient hypothyroidism. At 3 dpf they showed altered retinal layer structure and at 4 dpf they showed an altered response to light. By 7 dpf both the retinal layer structure and the response to light had returned to normal. Van Camp et al. (2018) used a DIO2 knockout model causing permanent hypothyroidism. They did shown both altered numbers of rods and cones in the retina and an altered response to light at 7 dpf.

Taxonomic applicability:
Taxonomic applicability: The visual system of the zebrafish follows the typical organisation of vertebrates and is often used as a model to study human eye diseases. Although there are some differences in eye structure between zebrafish and humans, it is plausible to assume that a functioning eye structure is important for visual function across all vertebrates and invertebrates that have eyes.
Life stage applicability: The first visual responses based on retinal functionality appear around 70 hpf in zebrafish (Schmitt and Dowling 1999). It is plausible to assume that alterations of the eye structure would result in altered visual function across all life stages, but such alterations are most likely to occur during the development of the normal eye structure, which occurs in the embryo-eleutheroembryo phase.
Sex applicability: Zebrafish are undifferentiated gonochorists since both sexes initially develop an immature ovary (Maack and Segner, 2003). Immature ovary development progresses until approximately the onset of the third week. Later, in female fish immature ovaries continue to develop further, while male fish undergo transformation of ovaries into testes. Final transformation into testes varies among male individuals, however finishes usually around 6 weeks post fertilization. Effects on visual function resulting from altered eye structure during early development are therefore expected to be independent of sex.

References:
Avallone B, Crispino R, Cerciello R, Simoniello P, Panzuto R, Motta CM. Cadmium effects on the retina of adult Danio rerio. CR Biologies. 2015;338:40–7.
Baumann, L., Ros, A., Rehberger, K., Neuhauss, S. C. F., & Segner, H. (2016). Thyroid disruption in zebrafish (Danio rerio) larvae: Different molecular response patterns lead to impaired eye development and visual functions. Aquatic Toxicology, 172, 44–55. https://doi.org/10.1016/j.aquatox.2015.12.015
Bibliowicz, J., Tittle, R. K., & Gross, J. M. (2011). Toward a better understanding of human eye disease: Insights from the zebrafish, Danio rerio. In Progress in Molecular Biology and Translational Science(Vol. 100, Issue Table 1). https://doi.org/10.1016/B978-0-12-384878-9.00007-8
Brockerhoff, S. E. (2006). Measuring the optokinetic response of zebrafish larvae. Nature Protocols, 1(5), 2448–2451. https://doi.org/10.1038/nprot.2006.255
Chawla, B., Swain, W., Williams, A. L., & Bohnsack, B. L. (2018). Retinoic acid maintains function of neural crest–derived ocular and craniofacial structures in adult zebrafish. Investigative Ophthalmology and Visual Science, 59(5), 1924–1935. https://doi.org/10.1167/iovs.17-22845
Chhetri, J., Jacobson, G., & Gueven, N. (2014). Zebrafish-on the move towards ophthalmological research. Eye (Basingstoke), 28(4), 367–380. https://doi.org/10.1038/eye.2014.19
Crowley-Perry, M., Barberio, A. J., Zeino, J., Winston, E. R., & Connaughton, V. P. (2021). Zebrafish optomotor response and morphology are altered by transient, developmental exposure to bisphenol-a. Journal of Developmental Biology,9(2). https://doi.org/10.3390/jdb9020014
Connaughton, V. P., Graham, D., & Nelson, R. (2004). Identification and morphological classification of horizontal, bipolar, and amacrine cells within the zebrafish retina. Journal of Comparative Neurology, 477(4), 371–385. https://doi.org/10.1002/cne.20261
Flamarique, I. N. (2013). Opsin switch reveals function of the ultraviolet cone in fish foraging. Proceedings of the Royal Society B: Biological Sciences, 280(1752). https://doi.org/10.1098/rspb.2012.2490
Frau, S., Novales Flamarique, I., Keeley, P. W., Reese, B. E., & Muñoz-Cueto, J. A. (2020). Straying from the flatfish retinal plan: Cone photoreceptor patterning in the common sole (Solea solea) and the Senegalese sole (Solea senegalensis). Journal of Comparative Neurology, 528(14), 2283–2307. https://doi.org/10.1002/cne.24893
Heijlen, M., Houbrechts, A. M., Bagci, E., Van Herck, S. L. J., Kersseboom, S., Esguerra, C. V., Blust, R., Visser, T. J., Knapen, D., & Darras, V. M. (2014). Knockdown of type 3 iodothyronine deiodinase severely perturbs both embryonic and early larval developme
Houbrechts, A. M., Vergauwen, L., Bagci, E., Van houcke, J., Heijlen, M., Kulemeka, B., Hyde, D. R., Knapen, D., & Darras, V. M. (2016). Deiodinase knockdown affects zebrafish eye development at the level of gene expression, morphology and function. Molecular and Cellular Endocrinology, 424, 81–93. https://doi.org/10.1016/j.mce.2016.01.018
Houbrechts, A. M., Delarue, J., Gabriëls, I. J., Sourbron, J., & Darras, V. M. (2016b). Permanent deiodinase type 2 Deficiency strongly perturbs zebrafish development, growth, and fertility. Endocrinology, 157(9), 3668–3681. https://doi.org/10.1210/en.2016-1077
Malicki, J., Pooranachandran, N., Nikolaev, A., Fang, X., & Avanesov, A. (2016). Analysis of the retina in the zebrafish model. In Methods in Cell Biology(Vol. 134). Elsevier Ltd. https://doi.org/10.1016/bs.mcb.2016.04.017
Masuda, T., Shimazawa, M., Hara, H., 2017. Retinal diseases associated with oxidative stress and the effects of a free radical scavenger (edaravone). Oxid. Med. Cell. Longev. 2017, 9208489.
Moreno-Marmol T, Cavodeassi F, Bovolenta P. 2018. Setting Eyes on the Retinal Pigment Epithelium. Frontiers in Cell and Developmental Biology 6.
Morris AC, Fadool JM. 2005. Studying rod photoreceptor development in zebrafish. Physiology & Behavior 86(3):306-313.
Naujokas, M.F., Anderson, B., Ahsan, H., et al., 2013. The broad scope of health effects from chronic arsenic exposure: update on a worldwide public health problem. Environ. Health Perspect. 121 (3), 295e302.
Raymond PA, Barthel LK, Curran GA. 1995. DEVELOPMENTAL PATTERNING OF ROD AND CONE PHOTORECEPTORS IN EMBRYONIC ZEBRAFISH. Journal of Comparative Neurology 359(4):537-550.
Schmitt EA, Dowling JE. 1999. Early retinal development in the zebrafish, Danio rerio: Light and electron microscopic analyses. Journal of Comparative Neurology 404(4):515-536.
Strauss O. The retinal pigment epithelium in visual function. Physiol Rev. 2005 Jul;85(3):845-81. doi: 10.1152/physrev.00021.2004. PMID: 15987797.
Vancamp P, Houbrechts AM, Darras VM. Insights from zebrafish deficiency models to understand the impact of local thyroid hormone regulator action on early development. Gen Comp Endocrinol. 2019 Aug 1;279:45-52. doi: 10.1016/j.ygcen.2018.09.011. Epub 2018 Sep 19. PMID: 30244055.
Walter, K. M., Miller, G. W., Chen, X., Harvey, D. J., Puschner, B., & Lein, P. J. (2019). Changes in thyroid hormone activity disrupt photomotor behavior of larval zebrafish. Neurotoxicology, 74, 47–57. https://doi.org/10.1016/j.neuro.2019.05.008